DPPA2P3 (Homo sapiens): relations recorded in Comparative Toxicogenomics Database

DPPA2P3 is affected by aflatoxin B1 [PMID 27153756].